Category: Trichohepatoenteric Syndrome
Organism: Homo sapiens
Source: DisGeNet, disease

Members (2):
1. SKIC2, SKIC3